Pathway figure: Metabolic pathways involved in fatty acid production by C
Paper: Sustainable Lipid Production with Cutaneotrichosporon oleaginosus: Insights into Metabolism, Feedstock Valorization and Bioprocess Development. Marion Ringel, et al. Microorganisms. 2025 Sep;13(9). PMC12471676, F1
Text mining of the figure suggests these Homo sapiens genes: XDH, XK, RPE, GAPDH

Caption: Metabolic pathways involved in fatty acid production by C. oleaginosus. The focus is on the generation of acetyl-CoA (Ac-CoA) as a central intermediate for fatty acid and isoprenoid production. Enzymes are highlighted in bold. The breakdown of the different amino acids and individual aromatic compounds as well as the phosphoketolase pathway were not considered. In the figure, AACT and HMGS are displayed in the cytosol, where they are most frequently found, but they have also been reported in other organelles such as the endoplasmic reticulum. The figure was adapted after [48,49,50,51,52,53,54,55,56]. 1,3-BPG: 1,3-Bisphosphoglycerate; AACT: Acetyl-CoA acetyltransferase; AcAc-CoA: Acetoacetyl-CoA; ACC: Acetyl CoA carboxylase; ACL: ATP citrate lyase; ACS: Acetyl-CoA synthetase; BGL: β-Glucosidase; DHAP: Dihydroxyacetone phosphate; FAA: Fatty acyl-CoA synthetase; FBA: Fructose-bisphosphate aldolase; Fru-1,6-BP: Fructose 1,6-bisphosphate; Fru-6-P: Fructose 6-phosphate; G3P: Glycerol 3-phosphate; GA3P: Glycerinaldehyde 3-phosphate; GAPDH: Glyceraldehyde 3-phosphate dehydrogenase; GK: Glycerol kinase; Glc-6-P: Glucose 6-phosphate; GlcN-6-P: N-Acetyl-glucosamine 6-phosphate; GPD: Glycerol-3-phosphate dehydrogenase; HMGR: Hydroxymethylglutaryl-coenzyme A reductase; HMGS: Hydroxymethylglutaryl-CoA synthase; HMG-CoA: Hydroxymethylglutaryl coenzyme A; HXK: Hexokinase; LAI: L-Arabinose isomerase; MDH: Malate dehydrogenase; NAG: N-Acetyl-β-d-glucosaminidase; PDH: Pyruvate dehydrogenase; PFK: Phosphofructokinase; PGI: Glucose-6-phosphate isomerase; PP: Pentose phosphate; RK: Ribokinase; Rib-5-P: Ribulose 5-phosphate; RPE: Ribulose 5-phosphate epimerase; SE: Sterol ester; SQ: Squalene; TAG: Triacylglyceride; TCA: Tricarboxylic acid; TPI: Triosephosphate isomerase; XDH: Xylitol dehydrogenase; Xylu-5-P: Xylulose 5-phosphate; XR: Xylose reductase. Created at https://BioRender.com
